MNXR170887: reaction in the MetaNetX namespace

Reaction: H(+) + dGTP + lactate = N(2)-(1-hydroxy-2-oxopropyl)-dGTP + H2O
Mass and charge balanced.
Compounds:
- H(+) (MNXM1; mnx:PROTON), H, charge 1, SMILES [H+]
- dGTP (MNXM344; chebi:61429), C10H12N5O13P3, charge -4, SMILES NC1=NC2=C(N=CN2[C@H]2C[C@H](O)[C@@H](COP(=O)([O-])OP(=O)([O-])OP(=O)([O-])[O-])O2)C(=O)N1
- lactate (MNXM733758; chebi:24996), C3H5O3, charge -1, SMILES CC(O)C(=O)[O-]
- N(2)-(1-hydroxy-2-oxopropyl)-dGTP (MNXM746495; chebi:141569), C13H16N5O15P3, charge -4, SMILES CC(=O)C(O)NC1=NC2=C(N=CN2[C@H]2C[C@H](O)[C@@H](COP(=O)([O-])OP(=O)([O-])OP(=O)([O-])[O-])O2)C(=O)N1
- H2O (WATER; mnx:WATER), H2O, charge 0, SMILES [H]O[H]

The same reaction in each source database:
- Rhea 57244: N(2)-(1-hydroxy-2-oxopropyl)-dGTP + H2O = lactate + dGTP + H(+)
